P57 compound
Homo sapiens, Comparative Toxicogenomics Database, MeSH C471266

P57 compound results in decreased activity of protein:
- CYP3A4 (PMID 18612942)

Interactions in context:
- ABCB1 protein affects the transport of P57 compound (PMID 18612942)
- ABCC1 protein affects the transport of P57 compound (PMID 18612942)
- ABCC2 protein affects the transport of P57 compound (PMID 18612942)
